galacamine (cpd48320) in ModelSEED biochemistry

formula C12H26N2O8, charge 2, mass 326.346; SMILES [NH3+][C@@H]1C[C@H]([NH3+])[C@@H](O)[C@H](O[C@@H]2O[C@H](CO)[C@H](O)[C@H](O)[C@H]2O)[C@H]1O; InChIKey UMXWTYBXHADELM-KSROKMQYSA-P

MetaCyc CPD-25588

Formed in:
- 2-Deoxystreptamine + UDP-D-galactopyranose <=> UDP + H+ + galacamine (rxn59875)
Consumed in:
- galacamine <=> talamine (rxn58868)
- S-Adenosyl-L-methionine + galacamine <=> S-Adenosyl-homocysteine + H+ + 3-N-methylgalacamine (rxn60027)